Type: protein
Organism: Homo sapiens

Targets:
- [this protein] up-regulates the activity of GNA15 by binding. PMID 37742189, PMID 35302493
- [this protein] up-regulates the activity of GNAI1 by binding. PMID 35302493
- [this protein] up-regulates the activity of GNAI2 by binding. PMID 35302493
- [this protein] up-regulates the activity of GNAO1 by binding. PMID 35302493, PMID 37742189
- [this protein] up-regulates the activity of GNAS by binding. PMID 37742189, PMID 35302493, PMID 35065096
- [this protein] up-regulates the activity of GNAZ by binding. PMID 35302493

Regulator: GIPR
Identifier: P48546
Protein name: Gastric inhibitory polypeptide receptor